Organism: Staphylococcus carnosus (strain TM300)

Sub-pathway: acetyl-CoA from acetate
Step 1 of 2: Acetate kinase, gene ackA (Sca_1316), UniProt B9DN93, EC 2.7.2.1
  acetate + ATP = acetyl phosphate + ADP [RHEA:11352]
  Cofactors: Mg(2+), Mn(2+)
  Location: Cytoplasm
  Function: Catalyzes the formation of acetyl phosphate from acetate and ATP. Can also catalyze the reverse reaction.
  Evidence for the pathway: by sequence model

Pathway: acetyl-CoA biosynthesis (metabolic intermediate biosynthesis) in Staphylococcus carnosus (strain TM300).
